CD36: innate immunity interactions
Curated in InnateDB. Organism: Homo sapiens.

CD14 physically associates with CD36 (physical association; CD14 DNA). fluorescent resonance energy transfer, monocyte, PMID 11745332